Dinitrochlorobenzene
Gallus gallus, Comparative Toxicogenomics Database, MeSH D004137

Interactions in context:
- GSTM1 protein affects the metabolism of Dinitrochlorobenzene (PMID 9571047)
